MNXR169379: protein deglycase

Reaction: L-arginyl-[protein] + lactate = N(omega)-(1-hydroxy-2-oxopropyl)-L-arginyl-[protein] + H2O
Not balanced or not checked.
Compounds:
- L-arginyl-[protein] (MNXM1090164; rheaG:10532)
- lactate (MNXM733758; chebi:24996), C3H5O3, charge -1, SMILES CC(O)C(=O)[O-]
- N(omega)-(1-hydroxy-2-oxopropyl)-L-arginyl-[protein] (MNXM1090469; rheaG:12428)
- H2O (WATER; mnx:WATER), H2O, charge 0, SMILES [H]O[H]
EC numbers: 3.5.1.124 (protein deglycase)

The same reaction in each source database:
- Rhea 49548: N(omega)-(1-hydroxy-2-oxopropyl)-L-arginyl-[protein] + H2O = lactate + L-arginyl-[protein] + H(+)
